UMP biosynthesis via salvage pathway in Haemophilus influenzae (strain PittGG)

Class: Pyrimidine metabolism

Sub-pathway: UMP from uracil
Step 1 of 1: Uracil phosphoribosyltransferase, gene upp (CGSHiGG_01865), UniProt A5UF76, EC 2.4.2.9
  UMP + diphosphate = 5-phospho-alpha-D-ribose 1-diphosphate + uracil [RHEA:13017]
  Cofactors: Mg(2+)
  Regulation: Allosterically activated by GTP.
  Evidence for the pathway: by sequence model

Sub-pathway: UMP from uridine
Step 1 of 1: Uridine kinase, gene udk (CGSHiGG_03240), UniProt A5UFT8, EC 2.7.1.48
  uridine + ATP = UMP + ADP + H(+) [RHEA:16825]
  cytidine + ATP = CMP + ADP + H(+) [RHEA:24674]
  Location: Cytoplasm
  Evidence for the pathway: by sequence model
